Heparan sulfate
KEGG compound C00925
Also called: Heparitin sulfate; Heparin sulfate; Heparin monosulfate

Properties:
  Formula: (C12H15NO10(R1)3(R2))n

Reactions:
  Heparan sulfate + H2O <=> Heparan sulfate + G13034 (R07811, EC 3.2.1.166, 3.2.1.-)

Pathways:
  Glycosaminoglycan degradation (map00531)
  Metabolic pathways (map01100)
  Virion - Human immunodeficiency virus (map03260)
  Virion - Flavivirus and Alphavirus (map03264)
  Virion - Orthopoxvirus (map03268)
  Virion - Hepatitis viruses (map03272)
  Proteoglycans in cancer (map05205)
  Fluid shear stress and atherosclerosis (map05418)

Modules:
  Heparan sulfate degradation (M00078)

Networks:
  Glycosaminoglycan degradation (nt06012)
  Glycosaminoglycan biosynthesis (nt06029)

Comment:
  Generic compound in reaction hierarchy
  R1 = SO3- or H
  R2 = COCH3 or SO3-
  Same as: D08536

Cross-references:
  CAS: 9050-30-0
  PubChem: 4179
  ChEBI: 28815
  NIKKAJI: J246.966I
